Stimulation by oral pathogenic bacteria induce dysfunctional PDLFs
Role of periodontal ligament fibroblasts in periodontitis: pathological mechanisms and therapeutic potential. Yijie Huang, et al. J Transl Med. 2024;22(NA). PMC11663348, F1

Stimulation by oral pathogenic bacteria induce dysfunctional PDLFs. a Toxic products, secreted by pathogenic bacteria, lead to the production of inflammatory factors and the activation of multiple signaling pathways through pattern recognition receptors. b Metabolites and virulence factors produced by pathogenic bacteria induce inflammatory death in PDLFs, resulting in the release of inflammatory factors. The black arrows indicate activation. Gram− gram-positive bacteria, Gram + gram-negative bacteria, TD Treponema denticola, LPS lipopolysaccharide, PG peptidoglycan, MSP major surface protein, MDP muramyl dipeptide MurNAc-L-Ala-D-isoGln, TLR toll-like receptor, panx1 Pannexin-1, P2XR7 P2RX7 receptor, MyD88 myeloid differentiation factor 88, TRIF6 Tumor necrosis factor receptor associated factor 6, NLR NOD-like receptor, NLRP3 NLRP3 inflammasome, ROS Reactive oxygen species, NCOA4 cargo receptor nuclear receptor coactivator 4, HIF-1α Hypoxia-inducible factor-1 α, DAMPs death-associated molecular patterns, RIPK3 receptor-interacting protein serine-threonine kinases-3, MLKL mixed lineage kinase domain-like protein, VCAM-1 vascular cellular adhesion molecule-1, RANKL receptor activator of nuclear factor-kappa B ligand, MMP Matrix metalloproteinase, NOD nucleotide-binding oligomerization domain, ECSIT, evolutionarily conserved signaling intermediate in Toll pathways, NOX NADPH Oxidases, ERK Extracellular signal-regulated kinases, COX-2 cyclooxygenase-2, GP130 Glycoprotein 130, sIL-6R soluble interleukin-6 receptor, TNF-α Tumor necrosis factor α, IL-1 interleukin-1, IL-1β interleukin-1β, RASA4 RAS p21 protein activator 4, MCP-1 Monocyte chemoattractant protein-1

Automatic matches of the figure's words to Homo sapiens gene names (unchecked): NLRP3, TLR4, TLR2, PANX1, ECSIT, NOD2, NCOA4, RASA4, STAT3, RIPK3, MLKL
